EC 3.1.3.38: 3-phosphoglycerate phosphatase

Reaction catalysed:
- (2R)-3-phosphoglycerate + H2O = (R)-glycerate + phosphate
Comments:
- Wide specificity, but 3-phosphoglycerate is the best substrate.
Class: Hydrolases (EC 3.-.-.-) > Acting on ester bonds (EC 3.1.-.-) > Phosphoric monoester hydrolases (EC 3.1.3.-)
Rhea reactions: (2R)-3-phosphoglycerate + H2O = (R)-glycerate + phosphate (RHEA:12412)
